γ-Linolenate Biosynthesis

ModelSEED biochemistry holds 6 reactions in this class.

Broader classes: Unsaturated Fatty Acid Biosynthesis; Fatty Acid Biosynthesis; Fatty Acid and Lipid Biosynthesis

Pathways whose reactions all fall in this class (3):
- γ-linolenate biosynthesis I (plants) (2 reactions)
- γ-linolenate biosynthesis II (animals) (3 reactions)
- γ-linolenate biosynthesis III (cyanobacteria) (1 reactions)